RHEA:29275: L-isoleucine(in) + Na(+)(in) = L-isoleucine(out) + Na(+)(out)

Left side:
- L-isoleucine [L-isoleucine zwitterion] (inside): CHEBI:58045; formula C6H13NO2, charge 0; SMILES CC[C@H](C)[C@H]([NH3+])C(=O)[O-]
- Na(+) [sodium(1+)] (inside): CHEBI:29101; formula Na, charge 1; SMILES [Na+]
Right side:
- L-isoleucine [L-isoleucine zwitterion] (outside): CHEBI:58045; formula C6H13NO2, charge 0; SMILES CC[C@H](C)[C@H]([NH3+])C(=O)[O-]
- Na(+) [sodium(1+)] (outside): CHEBI:29101; formula Na, charge 1; SMILES [Na+]
Reaction SMILES (left to right): CC[C@H](C)[C@H]([NH3+])C(=O)[O-].[Na+]>>CC[C@H](C)[C@H]([NH3+])C(=O)[O-].[Na+]
Status: approved, transport across a membrane, chemically balanced.
Cross-references: Reactome R-HSA-352059.3; Reactome R-HSA-375473.3; EcoCyc TRANS-RXN-126; MetaCyc TRANS-RXN-126

Enzymes curated in Swiss-Prot (9 proteins, 5 organisms):
- Homo sapiens (Human): SLC6A19, Sodium-dependent neutral amino acid transporter B(0)AT1 (Q695T7; experimental; PMID:15286787); SLC6A15, Sodium-dependent neutral amino acid transporter B(0)AT2 (Q9H2J7; experimental; PMID:16226721)
- Mus musculus (Mouse): Slc6a15, Sodium-dependent neutral amino acid transporter B(0)AT2 (Q8BG16; experimental; PMID:16185194); Slc6a19, Sodium-dependent neutral amino acid transporter B(0)AT1 (Q9D687; experimental; PMID:15044460, PMID:17167413)
- Bos taurus (Bovine): SLC6A15, Sodium-dependent neutral amino acid transporter B(0)AT2 (Q9XS59; by similarity)
- Pongo abelii (Sumatran orangutan) (Pongo pygmaeus abelii): SLC6A19, Sodium-dependent neutral amino acid transporter B(0)AT1 (Q5R6J1; by similarity); SLC6A15, Sodium-dependent neutral amino acid transporter B(0)AT2 (Q5R9C2; by similarity)
- Rattus norvegicus (Rat): Slc6a15, Sodium-dependent neutral amino acid transporter B(0)AT2 (Q08469; by similarity); Slc6a19, Sodium-dependent neutral amino acid transporter B(0)AT1 (Q2A865; by similarity)

Literature: PMID:16226721, PMID:16185194, PMID:15286787
